Relations of Homo sapiens MIR140 in Comparative Toxicogenomics Database, through Pathway Commons

MIR140 is affected by 2,3,7,8-tetrachlorodibenzodioxine [PMID 30096437]; Arsenic Trioxide [PMID 22072212]; Silver [PMID 24974767]; all-trans-retinoic acid [PMID 23284745]; arsenite(3-) [PMID 22728250]; doxorubicin [PMID 26842497]; formaldehyde [PMID 21147603, 23322811]; hydrogen peroxide [PMID 26339600]; sodium arsenite [PMID 28972549, 29207610].